Curated chemical-gene interactions, Comparative Toxicogenomics Database
Organism: Homo sapiens

Interactions in context:
- UGT1A1 protein results in increased glucuronidation of the compound (PMID 12867491)
- UGT1A9 protein results in increased glucuronidation of the compound (PMID 12867491)

Compound: HMR 1098 (MeSH C410297)
